Organism: Bos taurus
Type: enzyme
General function: Involved in ATP binding
Specific function: ATP- and membrane-binding protein that controls membrane reorganization/tubulation upon ATP hydrolysis. Acts in early endocytic membrane fusion and membrane trafficking of recycling endosomes. Recruited to endosomal membranes upon nerve growth factor stimulation, indirectly regulates neurite outgrowth. Plays a role in myoblast fusion. Involved in the unidirectional retrograde dendritic transport of endocytosed BACE1 and in efficient sorting of BACE1 to axons implicating a function in neuronal APP processing. Plays a role in the formation of the ciliary vesicle (CV), an early step in cilium biogenesis. Proposed to be required for the fusion of distal appendage vesicles (DAVs) to form the CV by recruiting SNARE complex component SNAP29. Is required for recruitment of transition zone proteins CEP290, RPGRIP1L, TMEM67 and B9D2, and of IFT20 following DAV reorganization before Rab8-dependent ciliary membrane extension. Required for the loss of CCP110 form the mother centriole essential for the maturation of the basal body during ciliogenesis.

Associated metabolites:
Calcium

Protein: EH domain-containing protein 1 (gene EHD1, UniProt Q5E9R3, BMDBP02789)